2,3,7,8-tetrachlorodibenzofuran
organism not stated, Comparative Toxicogenomics Database, MeSH C014211

2,3,7,8-tetrachlorodibenzofuran results in increased expression of mRNA:
- CYP1A1 (PMID 8382688)
